PHACTR1
Type: protein
Organism: Homo sapiens
Identifier: Q9C0D0
Protein name: Phosphatase and actin regulator 1

Targets:
- PHACTR1 up-regulates the activity of PP1 (protein family) by binding. PMID 21939755
- PHACTR1 up-regulates the activity of PPP1CA by binding. PMID 21939755